RHEA:73087: FAD(in) + AMP(out) = FAD(out) + AMP(in)

Left side:
- FAD [FAD(3−)] (inside): CHEBI:57692; formula C27H30N9O15P2, charge -3; SMILES Cc1cc2nc3c(=O)[n-]c(=O)nc-3n(C[C@H](O)[C@H](O)[C@H](O)COP(=O)([O-])OP(=O)([O-])OC[C@H]3O[C@@H](n4cnc5c(N)ncnc54)[C@H](O)[C@@H]3O)c2cc1C
- AMP [adenosine 5'-monophosphate(2−)] (outside): CHEBI:456215; formula C10H12N5O7P, charge -2; SMILES Nc1ncnc2c1ncn2[C@@H]1O[C@H](COP(=O)([O-])[O-])[C@@H](O)[C@H]1O
Right side:
- FAD [FAD(3−)] (outside): CHEBI:57692; formula C27H30N9O15P2, charge -3; SMILES Cc1cc2nc3c(=O)[n-]c(=O)nc-3n(C[C@H](O)[C@H](O)[C@H](O)COP(=O)([O-])OP(=O)([O-])OC[C@H]3O[C@@H](n4cnc5c(N)ncnc54)[C@H](O)[C@@H]3O)c2cc1C
- AMP [adenosine 5'-monophosphate(2−)] (inside): CHEBI:456215; formula C10H12N5O7P, charge -2; SMILES Nc1ncnc2c1ncn2[C@@H]1O[C@H](COP(=O)([O-])[O-])[C@@H](O)[C@H]1O
Reaction SMILES (left to right): CC1=CC2=C(C=C1C)N(C[C@H](O)[C@H](O)[C@H](O)COP(=O)([O-])OP(=O)([O-])OC[C@H]1O[C@@H](N3C=NC4=C3N=CN=C4N)[C@H](O)[C@@H]1O)C1=NC(=O)[N-]C(=O)C1=N2.NC1=NC=NC2=C1N=CN2[C@@H]1O[C@H](COP(=O)([O-])[O-])[C@@H](O)[C@H]1O>>CC1=CC2=C(C=C1C)N(C[C@H](O)[C@H](O)[C@H](O)COP(=O)([O-])OP(=O)([O-])OC[C@H]1O[C@@H](N3C=NC4=C3N=CN=C4N)[C@H](O)[C@@H]1O)C1=NC(=O)[N-]C(=O)C1=N2.NC1=NC=NC2=C1N=CN2[C@@H]1O[C@H](COP(=O)([O-])[O-])[C@@H](O)[C@H]1O
Status: approved, transport across a membrane, chemically balanced.
Comment: According to PMID:22185573, it is not clear if the antiporter activity is affected by the membrane potential or by the proton electrochemical gradient.

Enzymes curated in Swiss-Prot (2 proteins, 2 organisms):
- Homo sapiens (Human): SLC25A17, Peroxisomal membrane protein PMP34 (O43808; experimental; PMID:22185573)
- Mus musculus (Mouse): Slc25a17, Peroxisomal membrane protein PMP34 (O70579; by similarity)

Literature: PMID:22185573
